NtrC regulon
Mesorhizobium loti MAFF303099, RegPrecise 3

Biological process: Nitrogen assimilation
Effector: Phosphorylated NtrB, signal histidine kinase
Regulator family: Fis
Regulator locus tag: mlr0398
Regulog: NtrC - Rhizobiales
Regulator type: Transcription factor
Regulation mode: activator (repressor)
Size: 4 genes in 2 operons
Method: comparative genomics reconstruction; positions are relative to the first gene's start codon

Regulated operons:
- glnB-glnA. Site: TGCCTAATTCTTATGCG at -222 (score 4.5). Genes: glnB (mll0345): Nitrogen regulatory protein P-II; glnA (mll0343): Glutamine synthetase type I (EC 6.3.1.2).
- glnK-amtB. Site: TGCATAATTTTTGAGCA at -202 (score 5.2). Genes: glnK (mll4247): Nitrogen regulatory protein P-II; amtB (mll4246): Ammonium transporter.
